4-alpha-glucanotransferase
EC 2.4.1.25
Class: Transferases > Glycosyltransferases > Hexosyltransferases
Systematic name: (1->4)-alpha-D-glucan:(1->4)-alpha-D-glucan 4-alpha-D-glycosyltransferase
Also called: disproportionating enzyme; dextrin glycosyltransferase; D-enzyme; debranching enzyme maltodextrin glycosyltransferase; amylomaltase; dextrin transglycosylase; 1,4-alpha-D-glucan:1,4-alpha-D-glucan 4-alpha-D-glycosyltransferase

[Reaction]
* Transfers a segment of a (1->4)-alpha-D-glucan to a new position in an acceptor, which may be glucose or a (1->4)-alpha-D-glucan

[Reactions in KEGG]
* Amylose + n D-Glucose <=> n Maltose (R05196)
* 1,4-alpha-D-Glucan + n D-Glucose <=> n Maltose (R06069)

[Pathways]
* Starch and sucrose metabolism (map00500)
* Metabolic pathways (map01100)

[Comment]
* This entry covers the former separate entry for EC 2.4.1.3 (amylomaltase). The plant enzyme has been termed D-enzyme. An enzymic activity of this nature forms part of the mammalian and yeast glycogen debranching system (see EC 3.2.1.33 amylo-alpha-1,6-glucosidase).

[Orthologs]
* glycogen debranching enzyme (AGL, K01196): human AGL; budding yeast GDB1
* 4-alpha-glucanotransferase (jgt, K22451)
* 4-alpha-glucanotransferase (malQ, K00705): Arabidopsis DPE2, DPE1; E. coli malQ

[History]
* EC 2.4.1.25 created 1965 (EC 2.4.1.3 created 1961, incorporated 1972)

[References]
* HEHRE EJ. Enzymic synthesis of polysaccharides: a biological type of polymerization. Adv Enzymol Relat Subj Biochem 11:297-337 (1951) PMID:24540594
* Lukomskaya IS. Synthesis of oligosaccharides with alpha-1,6-bonds by enzyme preparations from liver and muscle. Dokl Akad Nauk SSSR 129:1172-1175 (1959)
* Pazur JH and Okada S. The isolation and mode of action of a bacterial glucanosyltransferase. J Biol Chem 243:4732-8 (1968) PMID:4972097
* WALKER GJ and WHELAN WJ. Synthesis of amylose by potato D-enzyme. Nature 183:46 (1959) PMID:13622683
* Whelan WJ. Enzymic explorations of the structures of starch and glycogen. Biochem J 122:609-22 (1971) PMID:5001952
